biotin biosynthesis from 8-amino-7-oxononanoate II

Source: MetaCyc pathway diagram

Processes:
1. 8-amino-7-oxononanoate + lys <=> allysine + 7,8-diaminopelargonate
   catalysed by: BioK; BioA
2. CO2 + 7,8-diaminopelargonate + ATP => phosphate + 3 H+ + ADP + dethiobiotin
   catalysed by: BioD (needs or is activated by Mg2+) (inhibited by ADP); BioD
3. dethiobiotin + 2 a reduced [2Fe-2S] ferredoxin + a sulfurated [sulfur carrier] + 2 SAM => 2 met + 2 5'-deoxyadenosine + 2 an oxidized [2Fe-2S] ferredoxin + an unsulfurated [sulfur carrier] + biotin
   catalysed by: biotin synthase (inhibited by acidomycin [mitochondrial membrane part]); BioB; BioB (needs or is activated by a [2Fe-2S] iron-sulfur cluster, a [4Fe-4S] iron-sulfur cluster) (inhibited by met, sinefungin, SAH, 5'-deoxyadenosine)

Identifier: PWY-7380
